Dlst (MGI:MGI:1926170)
GO-CAM causal activity model. Organism: Mus musculus.

Other statements:
- Dlst (located in mitochondrion) [PMID 18614015]